# 5-HT-DOPA (made or released through DDC)
Organism: Homo sapiens

Receptors in cell-cell communication lists:
- DRD1 (Dopamine receptor D1): listed by CellChatDB v2; SerotoninDopamin signalling; non-protein signaling
- DRD2 (Dopamine receptor D2): listed by CellChatDB v2; SerotoninDopamin signalling; non-protein signaling
- DRD3 (Dopamine receptor D3): listed by CellChatDB v2; SerotoninDopamin signalling; non-protein signaling
- DRD4 (Dopamine receptor D4): listed by CellChatDB v2; SerotoninDopamin signalling; non-protein signaling
- DRD5 (Dopamine receptor D5): listed by CellChatDB v2; SerotoninDopamin signalling; non-protein signaling
- HTR1A (5-hydroxytryptamine receptor 1A): listed by CellChatDB v2; SerotoninDopamin signalling; non-protein signaling
- HTR1B (5-hydroxytryptamine receptor 1B): listed by CellChatDB v2; SerotoninDopamin signalling; non-protein signaling
- HTR1D (5-hydroxytryptamine receptor 1D): listed by CellChatDB v2; SerotoninDopamin signalling; non-protein signaling
- HTR1E (5-hydroxytryptamine receptor 1E): listed by CellChatDB v2; SerotoninDopamin signalling; non-protein signaling
- HTR1F (5-hydroxytryptamine receptor 1F): listed by CellChatDB v2; SerotoninDopamin signalling; non-protein signaling
- HTR2A (5-hydroxytryptamine receptor 2A): listed by CellChatDB v2; SerotoninDopamin signalling; non-protein signaling
- HTR2B (5-hydroxytryptamine receptor 2B): listed by CellChatDB v2; SerotoninDopamin signalling; non-protein signaling
- HTR2C (5-hydroxytryptamine receptor 2C): listed by CellChatDB v2; SerotoninDopamin signalling; non-protein signaling
- HTR3A (5-hydroxytryptamine receptor 3A): listed by CellChatDB v2; SerotoninDopamin signalling; non-protein signaling
- HTR3B (5-hydroxytryptamine receptor 3B): listed by CellChatDB v2; SerotoninDopamin signalling; non-protein signaling
- HTR3C (5-hydroxytryptamine receptor 3C): listed by CellChatDB v2; SerotoninDopamin signalling; non-protein signaling
- HTR3D (5-hydroxytryptamine receptor 3D): listed by CellChatDB v2; SerotoninDopamin signalling; non-protein signaling
- HTR3E (5-hydroxytryptamine receptor 3E): listed by CellChatDB v2; SerotoninDopamin signalling; non-protein signaling
- HTR4 (5-hydroxytryptamine receptor 4): listed by CellChatDB v2; SerotoninDopamin signalling; non-protein signaling
- HTR5A (5-hydroxytryptamine receptor 5A): listed by CellChatDB v2; SerotoninDopamin signalling; non-protein signaling
- HTR6 (5-hydroxytryptamine receptor 6): listed by CellChatDB v2; SerotoninDopamin signalling; non-protein signaling
- HTR7 (5-hydroxytryptamine receptor 7): listed by CellChatDB v2; SerotoninDopamin signalling; non-protein signaling